Complex: SLN-ATP2A1 complex
Species: Homo sapiens
Database: CORUM
Functions: regulation of calcium ion transport
Purification: x-ray crystallography
Reference: PMID 25983321

Subunits (2):
- SLN (sarcolipin): Sarcolipin
- ATP2A1 (ATPase sarcoplasmic/endoplasmic reticulum Ca2+ transporting 1): Sarcoplasmic/endoplasmic reticulum calcium ATPase 1
